MNXR203048: reaction in the MetaNetX namespace

Reaction: NADH (MNXM10) + (E)-4-coumarate (MNXM1370019) + H(+) (MNXM1) = phloretate (MNXM4778) + NAD(+) (MNXM8)
Mass and charge balanced.

The same reaction in each source database:
- Rhea 79507: phloretate + NAD(+) = (E)-4-coumarate + NADH + H(+)
